Reactions recorded in ECMDB (Escherichia coli K-12 MG1655)

PG(14:0/14:0) => Glycerol + cardiolipin (tetratetradecanoyl, n-C14:0) (PW_R003856)
PG(14:0/16:0) => CL(14:0/16:0/14:0/16:0) + Glycerol (PW_R003863)
2 PG(16:1(9Z)/16:1(9Z)) => Glycerol + cardiolipin (tetrahexadec-9-enoyl, n-C16:1) (PW_R003900)
1-Acyl-sn-glycero-3-phosphoethanolamine (N-C18:1) + Water => Glycerylphosphorylethanolamine + Hydrogen ion + Octadecenoate (N-C18:1) (PMID 21988831)
PG(19:0cycv8c/19:iso) => Glycerol + CL(19:0cycv8c/19:0cycv8c/19:0cycv8c/19:0cycv8c) (PW_R003908)
PG(15:0/16:1) => Glycerol + CL(15:0cyclo/15:0cyclo/15:0cyclo/15:0cyclo) (PW_R003917)
2 PG(10:0/19:iso) => Glycerol + CL(19:0cycv8c/14:0/14:0/17:0cycw7c) (PW_R004146)
2 PG(10:0/19:iso) => Glycerol + CL(19:0cycv8c/14:0/17:0cycw7c/14:0) (PW_R004156)
2 PG(16:0/14:0) => Glycerol + CL(19:0cycv8c/14:0/14:0/19:0cycv8c) (PW_R004180)
2 PG(16:0/14:0) => CL(19:0cycv8c/14:0/19:0cycv8c/14:0) + Glycerol (PW_R004183)
2 PG(16:0/14:0) => Glycerol + CL(19:0cycv8c/15:0cyclo/15:0cyclo/17:0cycw7c) (PW_R004198)
2 PG(16:0/14:0) => Glycerol + CL(19:0cycv8c/15:0cyclo/17:0cycw7c/15:0cyclo) (PW_R004205)
2 PG(10:0/19:iso) => Glycerol + CL(19:0cycv8c/17:0cycw7c/14:0/14:0) (PW_R004310)
1-Acyl-sn-glycero-3-phosphoglycerol (N-C12:0) + Water => Dodecanoate (N-C12:0) + Glycerophosphoglycerol + Hydrogen ion (PMID 21988831)
2 PG(16:0/14:0) => Glycerol + CL(19:0cycv8c/19:0cycv8c/14:0/14:0) (PW_R004343)
2 PG(16:0/14:0) => Glycerol + CL(17:0cycw7c/18:1(9Z)/17:0cycw7c/14:0) (PW_R004378)
2 PG(10:0/19:iso) => Glycerol + CL(17:0cycw7c/19:0cycv8c/14:0/14:0) (PW_R004391)
2 PG(10:0/19:iso) => Glycerol + CL(18:1(9Z)/14:0/14:0/18:1(9Z)) (PW_R004408)
2 PG(16:0/14:0) => Glycerol + CL(18:1(9Z)/14:0/17:0cycw7c/17:0cycw7c) (PW_R004416)
2 PG(10:0/19:iso) => Glycerol + CL(18:1(9Z)/14:0/18:1(9Z)/14:0) (PW_R004418)
2 PG(14:0/14:0) => Glycerol + CL(18:1(9Z)/15:0cyclo/14:0/15:0cyclo) (PW_R004425)
2 PG(14:0/14:0) => Glycerol + CL(18:1(9Z)/15:0cyclo/15:0cyclo/14:0) (PW_R004429)
2 PG(16:0/14:0) => Glycerol + CL(18:1(9Z)/15:0cyclo/18:1(9Z)/15:0cyclo) (PW_R004448)
2 PG(14:0/14:0) => Glycerol + CL(18:1(9Z)/16:0/14:0/14:0) (PW_R004502)
1-Acyl-sn-glycero-3-phosphoglycerol (N-C14:0) + Water => Glycerophosphoglycerol + Hydrogen ion + tetradecanoate (n-C14:0) (PMID 21988831)
2 PG(10:0/19:iso) => Glycerol + CL(18:1(9Z)/16:0/14:0/16:0) (PW_R004503)
2 PG(16:0/14:0) => Glycerol + CL(18:1(9Z)/16:0/14:0/18:1(9Z)) (PW_R004504)
2 PG(16:0/14:0) => Glycerol + CL(18:1(9Z)/16:0/18:1(9Z)/14:0) (PW_R004509)
2 PG(14:0/14:0) => Glycerol + CL(18:1(9Z)/16:1(9Z)/14:0/14:0) (PW_R004526)
2 PG(10:0/19:iso) => Glycerol + CL(18:1(9Z)/16:1(9Z)/14:0/16:1(9Z)) (PW_R004528)
2 PG(16:0/14:0) => Glycerol + CL(18:1(9Z)/16:1(9Z)/14:0/18:1(9Z)) (PW_R004530)
2 PG(10:0/19:iso) => Glycerol + CL(18:1(9Z)/16:1(9Z)/16:1(9Z)/14:0) (PW_R004532)
2 PG(16:0/14:0) => Glycerol + CL(18:1(9Z)/16:1(9Z)/18:1(9Z)/14:0) (PW_R004543)
2 PG(16:0/14:0) => Glycerol + CL(18:1(9Z)/17:0cycw7c/14:0/17:0cycw7c) (PW_R004558)
2 PG(16:0/14:0) => Glycerol + CL(18:1(9Z)/17:0cycw7c/17:0cycw7c/14:0) (PW_R004561)
1-Acyl-sn-glycero-3-phosphoglycerol (N-C14:1) + Water => Glycerophosphoglycerol + Hydrogen ion + Tetradecenoate (N-C14:1) (PMID 21988831)
2 PG(10:0/19:iso) => Glycerol + CL(18:1(9Z)/18:1(9Z)/14:0/14:0) (PW_R004574)
2 PG(16:0/14:0) => Glycerol + CL(18:1(9Z)/18:1(9Z)/14:0/16:0) (PW_R004587)
2 PG(16:0/14:0) => Glycerol + CL(18:1(9Z)/18:1(9Z)/14:0/16:1(9Z)) (PW_R004588)
2 PG(10:0/19:iso) => Glycerol + CL(17:0cycw7c/16:1(9Z)/14:0/17:0cycw7c) (PW_R004615)
2 PG(10:0/19:iso) => Glycerol + CL(17:0cycw7c/16:1(9Z)/17:0cycw7c/14:0) (PW_R004619)
2 PG(16:0/14:0) => Glycerol + CL(17:0cycw7c/16:1(9Z)/17:0cycw7c/16:1(9Z)) (PW_R004621)
2 PG(10:0/19:iso) => Glycerol + CL(17:0cycw7c/17:0cycw7c/14:0/16:0) (PW_R004629)
2 PG(10:0/19:iso) => Glycerol + CL(17:0cycw7c/17:0cycw7c/14:0/16:1(9Z)) (PW_R004630)
2 PG(16:0/14:0) => Glycerol + CL(17:0cycw7c/18:1(9Z)/14:0/17:0cycw7c) (PW_R004637)
2 PG(16:1(9Z)/12:0(3-OH)) => Glycerol + CL(18:1(9Z)/15:0cyclo/14:0/15:0cyclo) (PW_R004650)
1-Acyl-sn-glycero-3-phosphoglycerol (N-C16:0) + Water => Glycerophosphoglycerol + Hydrogen ion + Palmitic acid (PMID 21988831)
2 PG(14:0(3-OH)/14:0) => Glycerol + CL(18:1(9Z)/15:0cyclo/14:0/15:0cyclo) (PW_R004656)
2 PG(18:1(9Z)/16:0) => Glycerol + CL(18:1(9Z)/16:0/18:1(9Z)/16:0) (PW_R004784)
2 PG(18:1(9Z)/16:1(9Z)) => Glycerol + CL(18:1(9Z)/16:1(9Z)/18:1(9Z)/16:1(9Z)) (PW_R004792)
Beta-D-Glucose + Adenosine triphosphate + b-D-Glucose => Hydrogen ion + Adenosine diphosphate + beta-D-Glucose 6-phosphate + ADP (PW_R003297)
D-Glucose + Adenosine triphosphate => Hydrogen ion + Adenosine diphosphate + beta-D-Glucose 6-phosphate + ADP (PW_R003525)
Melibiose + Water => Alpha-D-Galactose + Beta-D-Glucose + b-D-Glucose (PW_R003298)
MurNAc-6-P + Water => D-Lactic acid + N-Acetylglucosamine 6-phosphate (PW_R003303)
N-Acetyl-D-Glucosamine 6-Phosphate + Water => Acetic acid + Glucosamine 6-phosphate (PW_R003304)
Glucosamine 6-phosphate + Water => Ammonium + D-tagatofuranose 6-phosphate (PW_R003305)
β-D-fructofuranose + Adenosine triphosphate + D-Fructose => Adenosine diphosphate + Hydrogen ion + D-tagatofuranose 6-phosphate + ADP (PW_R003306)
1-Acyl-sn-glycero-3-phosphoglycerol (N-C16:1) + Water => Glycerophosphoglycerol + Hydrogen ion + Hexadecenoate (n-C16:1) (PMID 21988831)
D-Fructose + Adenosine triphosphate => D-tagatofuranose 6-phosphate + Adenosine diphosphate + Hydrogen ion + ADP (PW_R003505)
D-tagatofuranose 6-phosphate + L-Glutamine <=> Glucosamine 6-phosphate + L-Glutamic acid + L-Glutamate (PW_R003307)